Operon: yodB
Species: Escherichia coli K-12 MG1655
Database: RegulonDB 14.5
Location: 2042368-2042898, forward strand
Promoter sequences: the transcription start is the capital letter

Genes in order:
1. yodB (b1974): putative cytochrome b561 YodB

Transcription units:
- yodB; activated by GlaR. Weak evidence.
